Aspartate ammonia-lyase (aspA, PA5429); also called Aspartase

Organism: Pseudomonas aeruginosa PAO1
General function: Involved in aspartate ammonia-lyase activity
Specific function: L-aspartate = fumarate + NH(3)

Metabolites
Ammonia; Ammonium; Fumaric acid; Hydrogen ion; L-Aspartic acid

Gene Ontology
Function: ammonia-lyase activity; aspartate ammonia-lyase activity; carbon-nitrogen lyase activity; catalytic activity; lyase activity
Process: acetyl-CoA catabolic process; acetyl-CoA metabolic process; aspartate family amino acid metabolic process; aspartate metabolic process; cellular amino acid and derivative metabolic process; cellular amino acid metabolic process; cellular metabolic process; coenzyme metabolic process; cofactor metabolic process; metabolic process; tricarboxylic acid cycle